DNA Damage Reversal

Organism: Gallus gallus
Source: Reactome R-GGA-353239; GO: DNA alkylation repair (GO:0006307)

The direct reversal of DNA damage is obviously the most straightforward mode of DNA repair. A single-step repair reaction is considerably simpler compared to the multi-step biochemical pathways required in other DNA repair pathways (e.g., excision repair, NHEJ, recombination repair). Except for the alkyltransferase mode of repair that is energetically expensive, a reverse mode of DNA repair is in general also kinetically advantageous as it utilizes single gene product for rapid correction of the damage.

Part of: DNA repair

Steps (the source gives no order):

1. MGMT mediated DNA Damage Reversal
6-O-methyguanine containing damaged DNA + MGMT (Unknown) → methylcysteine-MGMT (Unknown) + DNA with no 6-O-methylated guanine
Location: nucleoplasm
Catalysed by: MGMT (Unknown), methylated-DNA-[protein]-cysteine S-methyltransferase activity (EC 2.1.1.63)
Reactive cellular catabolites can cause DNA damage by methylation of the O-6-guanine. O-6-methylguanine can pair ambiguously with both C and T, and can cause transition mutations. Active reversal of such damage is achieved by the action of 6-O-methylguanine DNA methyltransferase (MGMT). MGMT removes the methyl group from the guanine, causing MGMT to itself become methylated. Because the enzyme is not regenerated at the end of the reaction, this DNA repair reaction is energetically expensive approach because an entire protein molecule is sacrificed for lesion that is corrected.
Where:
  methylcysteine-MGMT (Unknown): with S-methyl-L-cysteine
PMID: 9011148, 1280487, 6651830, 1418245

2. Reversal of Alkylation Damage By DNA Dioxygenases
Alkylated DNA with 1-ethyladenine + 2OG + Alkylated DNA with 1-methyladenine + O2 + Alkylated DNA with 3-methylcytosine → CH3CHO + CH2O + CO2 + Repaired DNA after oxidative dealkylation + SUCCA
Location: nucleoplasm
Catalysed by: ALKBH2 and 3, broad specificity oxidative DNA demethylase activity (EC 1.14.11.33)
Cellular DNA is susceptible to different types of cytotoxic and mutagenic damage caused by alkylating agents. These genotoxic chemicals generate significant levels of such lesions as 1-methyladenine and 3-methylcytosine in single stranded DNA and 3-methyladenine and O-6-methylguanine in double stranded DNA. A variety of cellular repair mechanisms guard against such toxic molecules. For example, 3-methyladenine DNA glycosylases excise certain methylated bases while tbe MGMT/hAGT protein transfers alkyl groups from particular lesions onto a cysteine residue on the enzyme itself. E. coli AlkB protein has a unique function wherein 1-methyladenine and 3-methylcytosine are demethylated by a combination of oxidative decarboxylation and hydroxylation activities. The chicken orthologs, ALKBH2 and ALKBH3 belong to alpha ketoglutarate deoxygenase family of enzymes that oxidize chemically inert compounds in the presence of alpha ketoglutarate, oxygen and ferrous ions. As a byproduct of these chemical reactions, formaldehyde is released in the case of methylated lesions and acetaldehyde in the case 1-ethyladenine in DNA. CO2 and succinate are also released as an intermediate product. Unlike other mechanisms which involve nuclease activities, this type of repair mechanism leaves the repaired bases intact by simple removal of the bound alkyl groups, thereby effecting accurate restoration of damaged DNA sequences.
Where:
  2OG = 2-oxoglutarate(2-)
  CH3CHO = acetaldehyde
  CH2O = formaldehyde
  SUCCA = succinate(2-)
  ALKBH2 and 3 = any of ALKBH2 (Unknown), ALKBH3 (Unknown)
PMID: 6337736

Members (1): Unknown